SynGO synapse annotation of Gdi2
GO-CAM causal activity model. Organism: Rattus norvegicus.
Rationale: Quantitative mass spectrometric analyses (iBAQ) of purified synaptosomes indicate the presence of GDI2 in synaptic terminals. 10/10/2017 Pim - Listed as GDI beta in Table S2. Experimental description: From main text "To quantify the organization of synaptic vesicle recycling, we first purified synaptic boutons (synaptosomes) from the cellular layers of the cortex and cerebellum of adult rats, using a modified version of a classical brain fractionation protocol.

Annotated activities:
1. activity of Gdi2 [cell fractionation, mass spectrometry: PMID 24876496]
   occurs in: synapse (part of cerebral hemisphere) [PMID 24876496]

Gene products: Gdi2